ARL2BP: innate immunity interactions
Curated in InnateDB. Organism: Homo sapiens.

- ARL2 interacts with ARL2BP (physical association). two hybrid, PMID 25416956